Synergistic Effects of Pyrotinib Combined With Adriamycin on HER2-Positive Breast Cancer
The Synergistic Effects of Pyrotinib Combined With Adriamycin on HER2-Positive Breast Cancer. Chaokun Wang, et al. Front Oncol. 2021;11:616443. PMC8177085, F9

A proposed model for the pyrotinib-mediated inhibitory effects on the apoptosis, migration, and invasion of BCs. Pyrotinib is an irreversible HER 1, 2, and 4 inhibitor that inhibits the downstream signals of the Akt/p-65/FOXC1 pathway, resulting in a significant efficacy in cell proliferation, migration, and invasion of HER2-overexpressing cancer cells.

Text mining of the figure suggests these Homo sapiens genes: EGFR, ERBB2, PIK3CA, PIK3CB, PIK3CD, PIK3CG, PIK3R3, PIK3R4, PIK3R5, PIK3R6, PIK3R1, PIK3R2, AKT1, AKT2, AKT3, RELA, SYT1, GORASP1, WNK1, CD40, ARHGEF7, ASCC1, H3P40, NFKB1, ERBB3, ERBB4, FOXC1
